1,3,8-trihydroxy-2-methoxyanthraquinone (cpd25762) in ModelSEED biochemistry

formula C15H10O6, charge 0, mass 286.0; SMILES COc1c(O)cc2c(c1O)C(=O)c1c(O)cccc1C2=O; InChIKey ITLMMMUIWDPRJK-UHFFFAOYSA-N

MetaCyc CPD-9624

Formed in:
- 1,6,8-trihydroxy-7-methoxy-2-methylanthraquinone <=> 1,3,8-trihydroxy-2-methoxyanthraquinone (rxn28427)
Consumed in:
- 1,3,8-trihydroxy-2-methoxyanthraquinone => 1,3,5,8-tetrahydroxy-2-methoxyanthraquinone (rxn28428)